CadR regulon
Corynebacterium efficiens YS-314, RegPrecise 3

Biological process: Cadmium resistance
Effector: Cadmium, ion (Cd2+)
Regulator family: ArsR
Regulator locus tag: CE0009, CE3P026
Regulog: CadR - Corynebacteriaceae
Regulator type: Transcription factor
Regulation mode: repressor
Size: 2 genes in 1 operons
Method: comparative genomics reconstruction; positions are relative to the first gene's start codon

Regulated operons:
- cadR-cadA. Sites: GTCAGCACCTGGTGTA at 37 (score 5.1); GTCAGCATATGCTGAC at 55 (score 5). Genes: cadR (CE0009): Predicted cadmium resistance transcriptional regulator CdrR, ArsR family; cadA (CE0010): Predicted cadmium-transporting ATPase.
